Organism: Homo sapiens

Steps in order:

Step 1. DSE converts GlcA to IdoA
Inputs: DSE,DSEL substrates
Outputs: DSE,DSEL products
Compartment: Golgi lumen
Catalysed by: DSE,DSEL [Golgi membrane], chondroitin-glucuronate 5-epimerase activity (EC 5.1.3.19)
The glucuronate (GlcA) moiety of chondroitin sulfate (CS) can undergo C-5 epimerization to change into an iduronic acid (IdoA) moiety, thus changing the polymer composition and creating dermatan sulfate (DS). The GlcA of unsulfated chondroitin chains can also undergo this C-5 epimerization to produce dermatan. Dermatan-sulfate epimerase (DSE) mediates these reactions (Tiedemann et al. 2001). Mutations in DSE can cause a form of Ehlers-Danlos syndrome (EDSMC2, MIM:615539; Mueller et al., 2013). More recently, a single homologue of DSE, dermatan sulfate epimerase-like (DSEL), has been determined to possess epimerase activity (Pacheco et al. 2009). DSEL is genetically associated with type II bipolar disorder (Goossens et al. 2003).
Where:
  DSE,DSEL substrates = any of C4S-PG, chondroitin(3)-core proteins
  C4S-PG = any of C4S-BCAN, C4S-BGN, C4S-CSPG4, C4S-CSPG5, C4S-DCN, _NCAN, C4S-VCAN
  C4S-BCAN: with O-xylosyl-L-serine
  C4S-BGN: with O-xylosyl-L-serine
  C4S-CSPG4: with O-xylosyl-L-serine
  C4S-CSPG5: with O-xylosyl-L-serine
  C4S-DCN: with O-xylosyl-L-serine
  _NCAN: with O-xylosyl-L-serine
  C4S-VCAN: with O-xylosyl-L-serine
  chondroitin(3)-core proteins = any of chondroitin(3)-BCAN, chondroitin(3)-BGN, chondroitin(3)-CSPG4, chondroitin(3)-CSPG5, chondroitin(3)-DCN, _NCAN, chondroitin(3)-VCAN
  chondroitin(3)-BCAN: with O-xylosyl-L-serine
  chondroitin(3)-BGN: with O-xylosyl-L-serine
  chondroitin(3)-CSPG4: with O-xylosyl-L-serine
  chondroitin(3)-CSPG5: with O-xylosyl-L-serine
  chondroitin(3)-DCN: with O-xylosyl-L-serine
  chondroitin(3)-VCAN: with O-xylosyl-L-serine
  DSE,DSEL products = any of D4S-PGs, dermatan-core proteins
  D4S-PGs = any of D4S-BCAN(23-911), D4S-BGN, D4S-CSPG4, D4S-CSPG5, D4S-DCN, D4S-NCAN, D4S-VCAN
  D4S-BCAN(23-911): with O-xylosyl-L-serine
  D4S-BGN: with O-xylosyl-L-serine
  D4S-CSPG4: with O-xylosyl-L-serine
  D4S-CSPG5: with O-xylosyl-L-serine
  D4S-DCN: with O-xylosyl-L-serine
  D4S-NCAN: with O-xylosyl-L-serine
  D4S-VCAN: with O-xylosyl-L-serine
  dermatan-core proteins = any of dermatan-BCAN, dermatan-BGN, dermatan-CSPG4, dermatan-CSPG5, dermatan-DCN, _NCAN, dermatan-VCAN
  dermatan-BCAN: with O-xylosyl-L-serine
  dermatan-BGN: with O-xylosyl-L-serine
  dermatan-CSPG4: with O-xylosyl-L-serine
  dermatan-CSPG5: with O-xylosyl-L-serine
  dermatan-DCN: with O-xylosyl-L-serine
  dermatan-VCAN: with O-xylosyl-L-serine
  DSE,DSEL = any of DSE, DSEL
References, PMID: 16505484, 23704329, 11414686, 12556911, 19188366
Follows, from another pathway: CHST11,12,13,9 transfer sulfate to (4-)GalNAc
Followed by: step 2, step 5, step 4, step 3

Step 2. CHST14 transfers SO4(2-) to GalNAc in dermatan or DS
Inputs: CHST14 substrates + PAPS
Outputs: H+ + CHST14 products + PAP
Compartment: Golgi lumen
Catalysed by: CHST14 [Golgi membrane], dermatan 4-sulfotransferase activity (EC 2.8.2.35)
Important functional domains in dermatan or dermatan sulfate (DS) are generated by the action of an epimerase (which converts D-glucuronic acid into its epimer L-iduronic acid) together with 4-O-sulfation. These domains are named 4-O-sulfated iduronic acid blocks (Pachebo et al. 2009). Carbohydrate sulfotransferase 14 (CHST14) (Evers et al. 2001) mediates the transfer of sulfate to position 4 of another N-acetylgalactosamine (GalNAc) residue of D2,4(S)2-PG (sulfated on position 2 of IdoA and position 4 of GalNAc) to produce a further sulfated product D2,4,4(S)3-PG (sulfated on another GalNAc in addition to the ones above). Mutations in CHST14 can cause a form of Ehlers-Danlos syndrome (EDSMC1, MIM:601776; Miyake et al., 2010).
Where:
  CHST14 substrates = any of D2,4(S)2-PG, dermatan-core proteins
  D2,4(S)2-PG = any of D2,4(S)2-BCAN, D2,4(S)2-BGN, D2,4(S)2-CSPG4, D2,4(S)2-CSPG5, D2,4(S)2-DCN, _NCAN, D2,4(S)2-VCAN
  D2,4(S)2-BCAN: with O-xylosyl-L-serine
  D2,4(S)2-BGN: with O-xylosyl-L-serine
  D2,4(S)2-CSPG4: with O-xylosyl-L-serine
  D2,4(S)2-CSPG5: with O-xylosyl-L-serine
  D2,4(S)2-DCN: with O-xylosyl-L-serine
  D2,4(S)2-VCAN: with O-xylosyl-L-serine
  PAPS = 3'-phosphonato-5'-adenylyl sulfate(4-)
  CHST14 products = any of D2,4,4(S)3-PGs, D4S-PGs
  D2,4,4(S)3-PGs = any of D2,4,4(S)3-BCAN, D2,4,4(S)3-BGN, D2,4,4(S)3-CSPG4, D2,4,4(S)3-CSPG5, D2,4,4(S)3-DCN, _NCAN, D2,4,4(S)3-VCAN
  D2,4,4(S)3-BCAN: with O-xylosyl-L-serine
  D2,4,4(S)3-BGN: with O-xylosyl-L-serine
  D2,4,4(S)3-CSPG4: with O-xylosyl-L-serine
  D2,4,4(S)3-CSPG5: with O-xylosyl-L-serine
  D2,4,4(S)3-DCN: with O-xylosyl-L-serine
  D2,4,4(S)3-VCAN: with O-xylosyl-L-serine
  PAP = adenosine 3',5'-bismonophosphate(4-)
References, PMID: 20533528, 19661164, 11470797
Follows, from another pathway: SLC35B2,3 exchange cytosolic PAPS with Golgi PAP
Followed by: step 5, step 4, step 3

Step 3. Dermatan sulfate can be further sulfated on position 2 of iduronate
Inputs: D4S-PGs + PAPS
Outputs: D2,4(S)2-PG + H+ + PAP
Compartment: Golgi lumen
Catalysed by: UST [Golgi membrane], sulfotransferase activity (EC 2.8.2)
Uronyl 2-sulfotransferase (UST) catalyzes the transfer of sulfate from PAPS to position 2 of iduronyl residues in dermatan sulfate (Kobayashi et al. 1999).
References, PMID: 10187838
Follows, from another pathway: SLC35B2,3 exchange cytosolic PAPS with Golgi PAP
Followed by: step 2, step 5

Step 4. CHST15 transfers sulfate to (6-)GalNAc-4-sulfate
Inputs: D4S-PGs + PAPS
Outputs: D4,6S-PGs + H+ + PAP
Compartment: Golgi lumen
Catalysed by: CHST15 [Golgi membrane], N-acetylgalactosamine 4-sulfate 6-O-sulfotransferase activity (EC 2.8.2.33)
Carbohydrate sulfotransferase 15 (CHST15) catalyses the transfer of one or more sulfate ions from PAPS to the C-6 hydroxyl group of the GalNAc 4-sulfate residue of dermatan 4-sulfate (C4S) (Ohtake et al. 2003).
Where:
  D4,6S-PGs = any of D4,6S-BCAN, D4,6S-BGN, D4,6S-CSPG4, D4,6S-CSPG5, D4,6S-DCN, D4,6S-NCAN, D4,6S-VCAN
  D4,6S-BCAN: with O-xylosyl-L-serine
  D4,6S-BGN: with O-xylosyl-L-serine
  D4,6S-CSPG4: with O-xylosyl-L-serine
  D4,6S-CSPG5: with O-xylosyl-L-serine
  D4,6S-DCN: with O-xylosyl-L-serine
  D4,6S-NCAN: with O-xylosyl-L-serine
  D4,6S-VCAN: with O-xylosyl-L-serine
References, PMID: 12874280
Follows, from another pathway: SLC35B2,3 exchange cytosolic PAPS with Golgi PAP
Followed by: step 5

Step 5. DSPGs are secreted
Inputs: DSPGs [Golgi lumen]
Outputs: DSPGs [extracellular region]
Various forms of dermatan sulfate are excreted from the cell once formed. The mechanism of transport is unknown but most likely involves the trans-golgi network (Silbert & Sugumaran 2002).
Where:
  DSPGs = any of D2,4(S)2-PG, D2,4,4(S)3-PGs, D4S-PGs, D4,6S-PGs
References, PMID: 12512856
Leads on, in another pathway, to: DSPG and CSPG translocate to the lysosome for degradation

Genes (12): BCAN, BGN, CHST14, CHST15, CSPG4, CSPG5, DCN, DSE, DSEL, NCAN, UST, VCAN

These steps make up the pathway: DS-GAG biosynthesis
Reactome R-HSA-2022923; GO: dermatan sulfate proteoglycan biosynthetic process (GO:0050651)

Parent pathway: Chondroitin sulfate/dermatan sulfate metabolism

Dermatan sulfate (DS) glycosaminoglycan chains consist of N-acetylgalactosamine (GalNAc) residues alternating in glycosidic linkages with glucuronic acid (GlcA) or iduronic acid (IdoA) residues. They are bound to the tetrasaccharide linker moiety of core proteins. As with CS, GalNAc residues can be sulfated in DS chains but also the uronic acid residues may be substituted with sulfate at the 2- and 4- positions. The steps below outline the synthesis of a simple DS chain (Silbert & Sugumaran 2002; reviewed in Mikami & Kitagawa, 2013).
References, PMID: 12512856